NrdR regulon
Tropheryma whipplei str. Twist, RegPrecise 3

Biological process: Deoxyribonucleotide biosynthesis
Effector: Deoxyribonucleotides
Regulator family: NrdR
Regulator locus tag: TW237
Regulog: NrdR - Micrococcineae
Regulator type: Transcription factor
Regulation mode: repressor
Size: 2 genes in 1 operons
Method: comparative genomics reconstruction; positions are relative to the first gene's start codon

Regulated operons:
Operon nrdA-nrdB
  Sites: ACACTATATATCGTGT at -92 (score 4.5); ACACGATATATAGTAG at -60 (score 4.3)
  nrdA (TW683): Ribonucleotide reductase of class Ia (aerobic), alpha subunit (EC 1.17.4.1)
  nrdB (TW682): Ribonucleotide reductase of class Ia (aerobic), beta subunit (EC 1.17.4.1)
